Pathway figure: Schematic model illustrating the NONO-centric mechanism linking circadian rhythm disruption to the malignant microenvironment in right-sided colorectal cancer
Paper: NONO links circadian rhythm disruption and enhanced tumor-fibroblast crosstalk in right-sided colorectal cancer. Zhi-Hao Shang, et al. Biomark Res. 2025;13(NA). PMC12577322, F9
Possible Homo sapiens genes, matched automatically to the figure's text: BMAL1, CLOCK, PER1, NONO, PER2, CD47, CD36, EGFR

Caption: A schematic model illustrating the NONO-centric mechanism linking circadian rhythm disruption to the malignant microenvironment in right-sided colorectal cancer. This schematic depicts a circadian-regulated, NONO-centered mechanism of tumor–stroma interaction in right-sided colorectal cancer. Integrating single-cell and spatial transcriptomics, we show that tumor cells in right-sided disease exhibit markedly higher circadian rhythm–disruption scores, with positive expression of the core clock factor NONO emerging as a defining molecular feature of this phenotype. Mechanistically, NONO amplifies circadian dysregulation by modulating downstream core clock genes and cell-cycle inhibitors. Within the tumor microenvironment, this NONO-driven rhythmic disturbance reshapes intercellular communication, establishing a selective exchange between NONO⁺ TC and fibroblasts. Further analysis indicates that this crosstalk is mediated primarily by TENASCIN and THBS signaling pathways, in which fibroblasts act as the dominant signal senders while NONO⁺ TC are remodeled into highly efficient signal receivers, thereby fostering the emergence of a malignant niche
